NEDD4L: innate immunity interactions
Curated in InnateDB. Organism: Homo sapiens.

- Complex of 19 interactors (physical association). anti tag coimmunoprecipitation, epithelial cell, embryonic kidney cell line, PMID 21903422
- NEDD4L interacts with ELAVL1 (physical association; NEDD4L rna). anti bait coimmunoprecipitation, epithelial cell, cervical cancer cell line, PMID 19322201
- NEDD4L interacts with POLR2F (transcriptional regulation; NEDD4L dna). chromatin immunoprecipitation assay, lymphocyte, Burkitt lymphoma cell line, PMID 23994473
- NEDD4L interacts with Smad7 (physical association). two hybrid, PMID 15496141